# Aspartate aminotransferase (gene GIG18, UniProt Q2TU84, HMDBP08982)

Organism: Homo sapiens
Type: enzyme
General function: Involved in transferase activity, transferring nitrogenous groups
Specific function: L-aspartate + 2-oxoglutarate = oxaloacetate + L-glutamate
Domains: Aminotran_1_2 (PF00155)

## Associated metabolites
Pyridoxal 5'-phosphate; L-Aspartic acid (PMID 17139284, 17016423); L-Glutamic acid (PMID 17139284, 17016423)

## Gene Ontology
Function: transaminase activity; pyridoxal phosphate binding; cofactor binding; transferase activity, transferring nitrogenous groups; transferase activity; binding; catalytic activity
Process: cellular amino acid metabolic process; cellular amino acid and derivative metabolic process; biosynthetic process; cellular metabolic process; metabolic process